Arhgap17 (MGI:MGI:1917747)
GO-CAM causal activity model. Organism: Mus musculus.

Annotated activities:
- Arhgap17 acts causally upstream of or within actin filament organization [GO_REF:0000008]
- Arhgap17 acts causally upstream of or within calcium-ion regulated exocytosis [GO_REF:0000008]
Other statements:
- Arhgap17 (located in cytoplasm) [GO_REF:0000008]
- Arhgap17 (located in plasma membrane) [PMID 22750946]